Organism: Pseudomonas fluorescens (strain ATCC BAA-477 / NRRL B-23932 / Pf-5)

Sub-pathway: L-methionine from L-homocysteine (MetE route)
Step 1 of 1: 5-methyltetrahydropteroyltriglutamate--homocysteine methyltransferase, gene metE (PFL_2404), UniProt Q4KE22, EC 2.1.1.14
  5-methyltetrahydropteroyltri-L-glutamate + L-homocysteine = tetrahydropteroyltri-L-glutamate + L-methionine [RHEA:21196]
  Cofactors: Zn(2+)
  Function: Catalyzes the transfer of a methyl group from 5-methyltetrahydrofolate to homocysteine resulting in methionine formation.
  Evidence for the pathway: by sequence model

Sub-pathway: O-succinyl-L-homoserine from L-homoserine
Step 1 of 1: Homoserine O-succinyltransferase, gene metXS (PFL_5842), UniProt Q4K4D3, EC 2.3.1.46
  L-homoserine + succinyl-CoA = O-succinyl-L-homoserine + CoA [RHEA:22008]
  Location: Cytoplasm
  Evidence for the pathway: by sequence model

Pathway: L-methionine biosynthesis via de novo pathway (amino-acid biosynthesis) in Pseudomonas fluorescens (strain ATCC BAA-477 / NRRL B-23932 / Pf-5).
